Olfr209 (MGI:MGI:3030043)
Organism: Mus musculus
Type: Gene Ontology causal activity model

Annotated activities:
- Or5ac25 acts causally upstream of or within sensory perception of smell [sequence alignment: PMID 14611657]
- Or5ac25 acts causally upstream of or within G protein-coupled receptor signaling pathway [sequence alignment: PMID 14611657]
- Or5ac25 has olfactory receptor activity [sequence alignment: PMID 14611657]
Other statements:
- Or5ac25 (located in membrane) [sequence alignment: PMID 14611657]